Organism: Mus musculus

Receptors in cell-cell communication lists:
1. [this ligand] (Gap junction beta-4 protein): listed by NeuronChatDB; Gap-junction-protein

Ligand: Gjb4
Protein name: Gap junction beta-4 protein